Glycine biosynthesis in Ehrlichia ruminantium (strain Gardel)

Class: Amino-acid biosynthesis

Sub-pathway: glycine from L-serine
Step 1 of 1: Serine hydroxymethyltransferase, gene glyA (ERGA_CDS_07110), UniProt Q5FG30, EC 2.1.2.1
  (6R)-5,10-methylene-5,6,7,8-tetrahydrofolate + glycine + H2O = (6S)-5,6,7,8-tetrahydrofolate + L-serine [RHEA:15481]
  Cofactors: pyridoxal 5'-phosphate
  Location: Cytoplasm
  Function: Catalyzes the reversible interconversion of serine and glycine with tetrahydrofolate (THF) serving as the one-carbon carrier. This reaction serves as the major source of one-carbon groups required for the biosynthesis of purines, thymidylate, methionine, and other important biomolecules. Also exhibits THF-independent aldolase activity toward beta-hydroxyamino acids, producing glycine and aldehydes, via a retro-aldol mechanism.
  Evidence for the pathway: by sequence model
